Formaldehyde (part 2 of 3)
Homo sapiens, Comparative Toxicogenomics Database, MeSH D005557

- PACSIN2, PAG1, PAGR1, PALB2, PAN2, PANK1, PANX1, PAPLN, PARD6B, PARP10, PBLD, PBXIP1, PCDHB14, PCNX2, PDCD4, PDE4B, PDE4C, PDE6C, PEA15, PEX12, PGAP1, PGBD1, PGF, PHF1, PHF11, PHF13, PHIP, PHLDA2, PHLDA3, PHLDB3, PHPT1, PIDD1, PIK3CG, PIK3R1, PIK3R3, PIK3R6, PILRA, PIM2, PIP4K2C, PKD1L2, PKIG, PLA1A, PLA2G4C, PLAAT4, PLAC8, PLCG1, PLCL2, PLCXD2, PLD1, PLEKHA5, PLEKHG1, PLEKHM3, PLEKHO2, PLIN2, PLK3, PLPP3, PLPP6, PLXNB2, PNPLA8, POLH, POLR2A, POMZP3, POPDC2, POU2F2, PPIL4, PPL, PPM1A, PPM1D, PPP4R3A, PRDM1, PREPL, PRICKLE2, PRKAB1, PRKAB2, PRKACA, PRKX, PRKY, PRNP, PROCR, PRR14, PRR18, PRRG4, PRXL2A, PSAP, PSD3, PSMC3IP, PSPC1, PSPH, PTAFR, PTBP3, PTEN, PTP4A1, PTPN22, PTPRE, PTPRO, PTTG1, PTTG3P, PXDN, PXT1, PYHIN1, QNG1, RAB11FIP2, RAB1A, RAB21, RAB22A, RAB23, RAB30, RAB33B, RAB39B, RAB8B, RABGGTA, RAD51C, RAD9B, RALA, RALGAPB, RALGDS, RAMAC, RAP2B, RARA, RASAL1, RASEF, RASSF4, RBL2, RBM18, RBM33, RBM41, RBM43, RBM48, RELL1, RETREG3, RETSAT, RFC3, RFK, RFTN1, RFX3, RFX7, RGL1, RGS1, RGS20, RHBDD2, RHEBL1, RHOC, RIN2, RIOK3, RIT1, RMI2, RND1, RNF19B, RNF213, RNF24 (PMID 23649840)
- RNF32, RPAIN, RPL23AP7, RPL37A, RPP30, RPS27L, RPS6KA1, RPS6KA5, RRAGC, RRM2B, RSAD2, RSL1D1, RTN1, RTP4, RTTN, RUFY3, RUNDC3B, RYBP, S100A2, S100A4, SAC3D1, SAMD9L, SAMSN1, SAP18, SARS1, SAT1, SAT2, SBF2, SBK1, SCAF11, SCAND3, SCARNA2, SCD5, SCGB1D2, SCLT1, SCPEP1, SCRIB, SCRN3, SDC1, SDCBP, SDSL, SEC22A, SEC61A1, SECISBP2L, SENP8, SERINC1, SERINC3, SERINC5, SERPINB5, SERPINB7, SERPINB8, SERPINE1, SERTAD2, SESN1, SETDB2, SF3B6, SFN, SH3GL3, SHC4, SIAE, SIDT2, SIGLEC5, SIRT2, SIRT4, SLAMF1, SLAMF7, SLC22A3, SLC22A4, SLC25A16, SLC25A45, SLC2A5, SLC30A1, SLC31A2, SLC35D1, SLC35E1, SLC35E3, SLC35F5, SLC38A2, SLC3A2, SLC44A5, SLC46A1, SLC49A4, SLC60A1, SLC7A11, SLC7A6, SLC9A1, SLU7, SMAD3, SMAD5, SMAD7, SMARCA1, SMARCE1, SMCR8, SMIM19, SMIM7, SMTN, SMURF1, SNHG15, SNHG32, SNRNP48, SNTB2, SNX16, SNX2, SOCS1, SOCS2, SOCS4, SOD2, SORBS1, SORCS2, SORD, SOS2, SOX4, SP140L, SPACA9, SPARCL1, SPATA7, SPATS2, SPDYE1, SPIC, SPIN4, SPNS1, SPPL2A, SPSB3, SPTBN1, SPTLC3, SPTSSA, SRGAP2C, SRSF8, SS18, SSTR2, ST20, ST20-AS1, STARD10, STARD9, STAT1, STAT2, STAT3, STING1, STK17A, STOM, STOML1, STON2, STOX2, STRA6, STX12, STX3, STX6, STXBP3, STYK1, SUGCT (PMID 23649840)
- SULF2, SULT1A1, SUMF1, SUPT7L, SVIL, SYF2, SYNJ1, SYPL2, TAB3, TAF3, TANC1, TANK, TAP1, TARS3, TASL, TAX1BP3, TBC1D1, TBC1D4, TBCEL, TBL1Y, TCAIM, TCF19, TDRD9, TEKT4P2, TENM2, TEPSIN, TEX9, TFDP2, TFPI, TGFBR1, THAP10, THUMPD3, TIGAR, TIGD7, TIMM8A, TIMP1, TLR1, TM7SF3, TMBIM1, TMBIM6, TMED6, TMEM107, TMEM131, TMEM163, TMEM184C, TMEM185A, TMEM212, TMEM267, CDC50A, TMEM59, TMEM65, TMEM67, TMEM68, TMEM79, TMEM87A, TMEM87B, TMT1A, TMTC3, TNC, TNFAIP3, TNFAIP6, TNFRSF10A, TNFRSF10B, TNFRSF10D, TNFRSF9, TNFSF10, TNFSF13B, TNFSF4, TNN, TNRC18, TNRC6C, TOGARAM1, TP53I3, TP53INP1, TP53INP2, TP53TG1, TPCN2, TPP1, TPP2, TPRG1L, TRAC, TRAF1, TRAF4, TRAFD1, TRIAP1, TRIM22, TRIM24, TRIM26, TRIM29, TRIM32, TRIM35, TRIM4, TRIM68, TRIM8, TRIP6, TRIQK, TRUB1, TSGA10, TSPAN33, TSR1, TTC32, TTYH2, TUBA1A, TUBB2A, TULP3, TXNIP, TXNL4B, TYRP1, UAP1L1, UBAC2-AS1, UBALD2, UBFD1, UBQLN4, UBXN2A, UFM1, UGT2B15, UGT2B17, UPF3B, USP11, USP12, USP15, USP31, USP34, USP49, USPL1, VAMP3, VAMP4, VAMP8, VANGL2, VAPB, VEZF1, VMA22, VPS11, VPS13C, CHMP3, VPS33B, VPS4B, VWA5A, VWCE, WASF2, WASH3P, WASHC3, WDFY1, WDR47, WDR48, WDR59, WDR5B, WDSUB1, WFDC5, WHAMM (PMID 23649840)
- WHRN, WIF1, WWTR1, XAF1, XKR6, XPC, YAP1, YES1, YIPF5, YPEL2, YPEL5, YTHDF3, ZBTB1, ZBTB10, ZBTB34, ZBTB5, ZBTB8A, ZC3H12C, ZC3H7A, ZC3H7B, ZC3HAV1, ZCCHC14, ZDHHC11, ZEB2, ZFAS1, ZFP36L1, ZFP90, ZFYVE1, ZFYVE16, ZHX1, ZMAT3, ZMIZ2, ZNF124, ZNF160, ZNF177, ZNF195, ZNF211, ZNF212, ZNF222, ZNF226, ZNF253, ZNF266, ZNF267, ZNF268, ZNF302, ZNF304, ZNF337, ZNF350, ZNF367, ZNF37A, ZNF383, ZNF419, ZNF430, ZNF436, ZNF441, ZNF451, ZNF473, ZNF506, ZNF514, ZNF532, ZNF550, ZNF559, ZNF561, ZNF564, ZNF596, ZNF611, ZNF621, ZNF641, ZNF654, ZNF675, ZNF684, ZNF7, ZNF721, ZNF746, ZNF75A, ZNF767P, ZNF77, ZNF79, ZNF827, ZNF84, ZNF91, ZNF92, ZNFX1, ZSCAN16, ZSCAN2, ZSCAN21, ZSCAN26, ZSCAN4, ZSWIM7 (PMID 23649840)
- ADM, ANKRD37, ARC, ARL14, ARRDC3, ATF3, BAMBI, BCL6, BLZF1, BTG1, C6orf62, CALM1, CBX4, CCDC88A, CCN2, CDKN2B, CHD2, CITED2, CLK1, CLU, COG3, CREB5, CRYAB, CYCS, DENR, DLX2, DNAJA4, DNAJB4, DUSP1, EGR1, EGR3, EID3, EIF1, EIF5, EPC1, ERRFI1, ETS2, FAM43A, FLCN, FLRT3, FNIP1, FUS, GABPB1, GADD45B, GBP1, GEM, GLS, GTF2A2, GTF3C3, H2AC17, H2AC8, H2AJ, H2BC21, H2BC8, H3-3B, H3C1, H3C10, H3C4, H4C4, HERC4, HEXIM2, HSPA1A, HSPA1B, HSPA1L, HSPA2, HSPD1, HTATIP2, HYMAI, ID2, ID4, IER5, TOR1AIP2, JMJD6, JUND, KCNQ1OT1, KLF4, KRTAP2-4, KRTAP4-9, LEAP2, MAFF, MED31, MIR22HG, MORF4L2, MPZL3, CLEC18C, MSX1, MYEF2, MYLIP, MYNN, MYSM1, NGDN, NRARP, OFD1, PCDH9, PCF11, PMAIP1, PSMD7, PSME4, PTGER4, PTGS2, QKI, REV3L, RGS2, RHOB, RNASE7, RPL13, RPL31, RPS16P5, RSRP1, RUSC1-AS1, SELENOI, SERPINB10, SERTAD1, SFPQ, SNHG10, SNHG3, SNHG7, SNORA28, SNX5, SOCS3, SPOCD1, SQSTM1, SRSF3, STK17B, TCIM, TENT5C, TGIF1, THAP2, TLE4, TNFSF9, TOB1, TRA2A, TTC28-AS1, UBE2B, UBE2D3, USP53, VAMP1, WDR1, WTAP, YME1L1, ZFAND2A, ZFC3H1, ZBTB35, ZNF493 (PMID 20655997)
- ABCC3, ADTRP, ALDH1L2, ALOX12B, ALPK1, ANXA3, ARG2, ARHGAP27, ASNS, ASS1, CLMB, CALHM2, CBS, CCNF, CDA, CDK11A, CENPE, CRISPLD2, CTSZ, CYRIA, DAPP1, DHRS9, DIRC3, EDA, EIF4EBP1, ENTPD7, EPB41L3, ETV4, ETV5, FADS3, FAM106A, FERMT2, FIBIN, FLRT2, FNDC4, FST, FUT3, FZD7, G0S2, GFPT1, GRB10, GUCY1B1, HBEGF, HSPA13, ID1, IDS, IL1B, IL36RN, INHBA, INPP4B, KCNG1, KCNJ5, KLF7, KLK13, LAMC2, LARP6, LINC00572, LINC01527, LIPG, LRRFIP1, LY6K, MCTP1, MMP1, MMP3, MYRFL, NEK3, NIBAN1, NOX4, NRSN2-AS1, NTN4, P2RX4, PCED1B, PCK2, PFKFB2, PITPNC1, PKD1P1, PKP2, PPP1R1C, PRSS23, PRSS3, PSG6, PTENP1, PTPRR, PYGB, RAC2, RAET1E, RBP1, RC3H2, RNF144B, ROBO4, SCG5, SERPINB1, SERPINE2, SH3KBP1, SH3PXD2A-AS1, SH3TC1, SLC1A4, SLC2A3, SMOC2, SNHG33, SPRR4, STC2, SYBU, SYNE2, SYNE3, TAGLN, TMEM200A, TNFRSF12A, TSLP, TSPAN1, TTTY8, UNC5B, UPP1, VEGFA, VLDLR, VMP1, XDH, ZBED2, ZCCHC24, ZDHHC1, ZNF578, ZNF826P, ZNF83 (PMID 27664576)
- ABCB1, ADCY10, ALDH3B2, AMBRA1, ARG1, ATOH1, CAMK4, CARHSP1, CCDC57, COMMD10, CRX, CYP2U1, CYP51A1-AS1, DUOX1, EFS, ESR1, SACK1C-AS1, GARIN2, GLIS1, HES6, HIC1, HOXD10, HPGDS, IL31RA, INSRR, KCND2, KCNG2, KIF6, KIR3DL1, KLRB1, KMT2B, KRTAP4-7, LAMA3, LEMD1-AS1, LINC00226, LINC00474, LINC01126, LINC01854, LINC01922, LINC01924, LINC02112, LINC02683, MARVELD1, MMP12, MOGAT3, MSH4, NETO1, NFIX, OTX1, PAFAH1B2, PDE4A, PRLR, PRO1804, PTGER3, NECTIN1, SARDH, SCRT1, SLC28A1, SLC34A2, SNORA74A, SOX5, SPEN, ST3GAL3, SUN3, TAS2R38, TEX13A, THY1, TLL1, TNS1, TSSK4, TTLL7, VSX1 (PMID 27905399)
- ABCA8, ADAMTS5, ADGRG2, AGTR1, AKR1C3, ALPP, ALX4, ATOH8, B3GNT7, CACNG4, CADM3, CADM3-AS1, CALHM5, CDH6, CFB, CLSTN2, COL1A2, COL8A2, COLEC12, CPZ, CRB2, CXCL6, CYP1B1, DIO2, EDIL3, FLVCR2, GAS1, HLA-DMB, HR, HSD3B1, HTRA1, IER2, IGFBP5, JUNB, KIAA0319, LAG3, LAMA4, LRRN4CL, MYO15A, MYOCD, NR4A1, OLFML2A, P4HA3, PADI2, PAMR1, PODN, SAA4, SCNN1A, SEMA5A, SEMA6D, SLC38A4, SLIT3, SNAI1, SNORD26, SOD3, SULF1, SULT2B1, WNT6, ZFP36, ZNF469, ZNF608 (PMID 28937961)
- ARL4D, BHLHE40, BTG2, CCNL1, CDKN1C, CHAC1, CTH, CXCL1, DUSP2, EDN1, EGR2, ERN1, FKBP4, FOS, FOSB, HES1, HEY1, HSPA6, JUN, MAFB, NEU1, NFKBIA, NFKBIZ, NR4A2, PLK2, PPP1R15A, RASD1, RBBP6, RGS16, RRAD, SESN2, SGK1, SLC25A25, TENT5A, TENT5B, TRIB1, TRIB3, TSC22D3, TSPYL2 (PMID 17938736)
- ACTG1, COX4I1, FASTK, FBXW5, GALNT18, GSTP1, HLA-A, IGFBP4, IGHG3, LGALS1, MDM2, METRNL, PDGFRA, PLSCR3, PPP2R1A, QSOX1, RAB40C, RPS2, S100A6, SEZ6L2, SLC67A1, TERT, TK1, TMPRSS6, TUBA1C, TYMP (PMID 18045764)
- BORA, CCN1, DNAJB9, DUSP6, GZF1, HSPA14, KLF2, KLF6, MEX3B, MXD1, PHLDA1, RND3, RNF113A, RRP8, SOX9, TERF2IP, TP53RK, ZNF296 (PMID 23416264)
- AKR1C2, CYP1A1, GCLC, TXN (PMID 20491607)
- HIF1A, HK2, LDHA, SLC2A1 (PMID 36116563)
- ATM, CDKN1A, TP53 (PMID 22525295)
- CASP3, NFKB1, TNF (PMID 31823256)
- CCL2, HAVCR1, VNN1 (PMID 21907259)
- CXCL8, IL11, TGFB1 (PMID 22138297)
- DNMT1, MBD2 (PMID 21745553)
- ICAM1, VCAM1 (PMID 11929495)
- NFAT5, TTC3 (PMID 16111024)
- SPRNP1, SRSF11 (PMID 22723965)
- ALPL (PMID 22083529)
- GADD45A (PMID 18849615)
- VEGFC (PMID 25617811)

Formaldehyde results in increased expression of protein:
- CBS, CTH, FN1, MMP1 (PMID 27664576)
- GSTP1, HLA-A, MDM2, S100A6 (PMID 18045764)
- HIF1A, HK2, LDHA, SLC2A1 (PMID 36116563)
- CCND1, CDH2, SNAI2 (PMID 30236600)
- AFP, PSA (PMID 16966304)
- BAX, BCL2 (PMID 20347000)
- DNMT1, MBD2 (PMID 21745553)
- ICAM1, VCAM1 (PMID 11929495)
- CDKN1A (PMID 22525295)
- CXCL8 (PMID 21147603)
- DDIT3 (PMID 24140967)
- H2AX (PMID 22479348)
- RELA (PMID 23059809)
- TP53 (PMID 15715472)
- VEGFA (PMID 25617811)

Formaldehyde results in decreased expression of protein:
- BCL2, DDAH1, DDAH2 (PMID 24140967)
- CDH1, CDKN1A, CDKN1B (PMID 30236600)
- CXCL8, IL6 (PMID 21087659)
- DNMT3A, DNMT3B (PMID 21745553)
- EPAS1, HIF1A (PMID 35504338)
- IFNG, IL10 (PMID 18849615)
- HSPA1A (PMID 30600586)
- PRDX2 (PMID 20347000)
- TP53 (PMID 26400731)

Formaldehyde results in increased phosphorylation of protein:
- ATF1, CREB1, MAPK1, MAPK3 (PMID 22138297)
- EIF2A, EIF2AK3, ERN1 (PMID 24140967)
- ERBB2 (PMID 36534342)
- HSF1 (PMID 35504338)
- MAPK14 (PMID 15737199)

Formaldehyde results in increased activity of protein:
- CASP3, CASP9 (PMID 20347000)
- HSF1 (PMID 34170685)
- ODC1 (PMID 3986791)
- TRPA1 (PMID 21591660)

Formaldehyde results in increased secretion of protein:
- CXCL8, MIF (PMID 29860525)
- IL11 (PMID 22138297)
- TNF (PMID 17118622)

Formaldehyde affects the phosphorylation of protein:
- AKT1, MAPK1, MAPK3 (PMID 36534342)

Formaldehyde results in increased expression of protein modified form:
- CASP3, PARP1 (PMID 24140967)

Formaldehyde affects the localization of protein:
- MAPK11, MAPK14 (PMID 36534342)

Formaldehyde results in decreased activity of protein:
- CAT (PMID 31823256)

Formaldehyde affects the expression of:
- CXCL8 (PMID 24960057)

Formaldehyde affects the localization of protein alternative form:
- SET (PMID 36534342)

Interactions in context:
- ADH5 protein results in increased metabolism of Formaldehyde (PMID 12604204)
- ADH5 protein results in increased oxidation of Formaldehyde (PMID 19038239)
- S-Nitrosoglutathione promotes the reaction [ADH5 protein results in increased oxidation of Formaldehyde] (PMID 19038239)
- 2-(4-morpholinyl)-8-phenyl-4H-1-benzopyran-4-one inhibits the reaction [[HSPA1A protein co-treated with Formaldehyde] results in increased phosphorylation of AKT1 protein] (PMID 30600586)
- [Formaldehyde co-treated with 2-(4-morpholinyl)-8-phenyl-4H-1-benzopyran-4-one] results in decreased phosphorylation of AKT1 protein (PMID 30600586)
- [HSPA1A protein co-treated with Formaldehyde] results in increased phosphorylation of AKT1 protein (PMID 30600586)
- leptomycin B inhibits the reaction [Formaldehyde affects the phosphorylation of AKT1 protein] (PMID 36534342)
- silmitasertib inhibits the reaction [Formaldehyde affects the phosphorylation of AKT1 protein] (PMID 36534342)
- 2,6-dichloro-4-nitrophenol inhibits the reaction [ALDH2 protein results in increased metabolism of Formaldehyde] (PMID 19822198)
- ALDH2 protein affects the metabolism of Formaldehyde (PMID 19115622)
- ALDH2 protein polymorphism affects the metabolism of Formaldehyde (PMID 11744614)
- ALDH2 protein results in increased metabolism of Formaldehyde (PMID 19822198)
- AOC3 protein affects the metabolism of Formaldehyde (PMID 15128865)
- PRDX2 protein inhibits the reaction [Formaldehyde results in increased expression of BAX protein] (PMID 20347000)
- PRDX2 protein inhibits the reaction [Formaldehyde results in increased expression of BCL2 protein] (PMID 20347000)
- Formaldehyde inhibits the reaction [oxalylglycine results in increased expression of BNIP3 mRNA] (PMID 35504338)
- boric acid inhibits the reaction [Formaldehyde results in increased expression of CASP3 mRNA] (PMID 31823256)
- PRDX2 protein inhibits the reaction [Formaldehyde results in increased activity of CASP3 protein] (PMID 20347000)
- PRDX2 protein inhibits the reaction [Formaldehyde results in increased activity of CASP9 protein] (PMID 20347000)
- boric acid affects the reaction [Formaldehyde results in decreased activity of CAT protein] (PMID 31823256)
- Formaldehyde inhibits the reaction [lipopolysaccharide, E coli O55-B5 results in increased secretion of CCL2 protein] (PMID 36416909)
- Formaldehyde inhibits the reaction [lipopolysaccharide, E coli O55-B5 results in increased secretion of CCL3 protein] (PMID 36416909)
- bisindolylmaleimide I inhibits the reaction [Formaldehyde results in increased phosphorylation of CREB1 protein] (PMID 22138297)
- CREB1 mutant form inhibits the reaction [Formaldehyde results in increased expression of IL11 mRNA] (PMID 22138297)
- Ro 31-8220 inhibits the reaction [Formaldehyde results in increased phosphorylation of CREB1 protein] (PMID 22138297)
- SB 203580 inhibits the reaction [Formaldehyde results in increased phosphorylation of CREB1 protein] (PMID 22138297)
- Formaldehyde results in increased expression of and results in increased secretion of CSF2 protein (PMID 18082304)
- Formaldehyde affects the localization of and affects the phosphorylation of CSNK2A1 protein (PMID 36534342)
- silmitasertib affects the reaction [Formaldehyde affects the phosphorylation of CSNK2A1 protein] (PMID 36534342)
- Staurosporine affects the reaction [Formaldehyde affects the phosphorylation of CSNK2A1 protein] (PMID 36534342)
- CTC1 gene affects the susceptibility to Formaldehyde (PMID 27008852)
- [Acrolein co-treated with Formaldehyde co-treated with Ozone] results in increased expression of CXCL8 protein (PMID 16860297)
- Cystathionine inhibits the reaction [Formaldehyde results in increased expression of CXCL8 protein] (PMID 27664576)
- Cysteine inhibits the reaction [Formaldehyde results in increased expression of CXCL8 protein] (PMID 27664576)
- [Formaldehyde co-treated with lipopolysaccharide, E. coli O26-B6] results in decreased expression of CXCL8 mRNA (PMID 29594315)
- Formaldehyde inhibits the reaction [Lipopolysaccharides results in increased expression of CXCL8 protein] (PMID 21087659)
- Formaldehyde promotes the reaction [lipopolysaccharide, E coli O55-B5 results in increased secretion of CXCL8 protein] (PMID 36416909)
- Formaldehyde inhibits the reaction [H3-3A protein binds to EGR2 promoter] (PMID 28937961)
- Formaldehyde affects the reaction [SET protein alternative form binds to ELAVL1 protein] (PMID 36534342)
- [Formaldehyde co-treated with pevonedistat co-treated with benzyloxycarbonylleucyl-leucyl-leucine aldehyde] affects the folding of EPAS1 protein (PMID 35504338)
- [Formaldehyde co-treated with VH298 co-treated with benzyloxycarbonylleucyl-leucyl-leucine aldehyde] affects the folding of EPAS1 protein (PMID 35504338)
- Formaldehyde inhibits the reaction [Ammonium Chloride results in increased expression of EPAS1 protein] (PMID 35504338)
- FANCC gene mutant form results in increased susceptibility to Formaldehyde (PMID 18056434)
- FANCG gene mutant form results in increased susceptibility to Formaldehyde (PMID 18056434)
- FCRLA gene affects the susceptibility to Formaldehyde (PMID 27008852)
- Formaldehyde affects the reaction [SET protein alternative form binds to G3BP1 protein] (PMID 36534342)
- Acetylcysteine inhibits the reaction [Formaldehyde results in increased expression of GADD45A mRNA] (PMID 18849615)
- [HSPA1A protein co-treated with 2-(4-morpholinyl)-8-phenyl-4H-1-benzopyran-4-one co-treated with Formaldehyde] results in increased expression of GLI2 protein (PMID 30600586)
- [HSPA1A protein co-treated with Formaldehyde] results in increased expression of GLI2 protein (PMID 30600586)
- GOT1 gene affects the susceptibility to Formaldehyde (PMID 27008852)
- Formaldehyde inhibits the reaction [H3-3A protein binds to H3-3A promoter] (PMID 28937961, 28937961)
- Formaldehyde inhibits the reaction [H3-3A protein binds to S100A10 promoter] (PMID 28937961)
- Ammonium Chloride inhibits the reaction [Formaldehyde results in decreased expression of HIF1A protein] (PMID 35504338)
- Deferoxamine inhibits the reaction [myricetin inhibits the reaction [Formaldehyde results in increased expression of HIF1A mRNA]] (PMID 36116563)
- Deferoxamine inhibits the reaction [myricetin inhibits the reaction [Formaldehyde results in increased expression of HIF1A protein]] (PMID 36116563)
- [Formaldehyde co-treated with pevonedistat co-treated with benzyloxycarbonylleucyl-leucyl-leucine aldehyde] affects the folding of HIF1A protein (PMID 35504338)
- [Formaldehyde co-treated with VH298 co-treated with benzyloxycarbonylleucyl-leucyl-leucine aldehyde] affects the folding of HIF1A protein (PMID 35504338)
- myricetin inhibits the reaction [Formaldehyde results in increased expression of HIF1A mRNA] (PMID 36116563)
- myricetin inhibits the reaction [Formaldehyde results in increased expression of HIF1A protein] (PMID 36116563)
- VHL protein affects the reaction [Formaldehyde results in decreased expression of HIF1A protein] (PMID 35504338)
- Deferoxamine inhibits the reaction [myricetin inhibits the reaction [Formaldehyde results in increased expression of HK2 mRNA]] (PMID 36116563)
- Deferoxamine inhibits the reaction [myricetin inhibits the reaction [Formaldehyde results in increased expression of HK2 protein]] (PMID 36116563)
- Formaldehyde inhibits the reaction [oxalylglycine results in increased expression of HK2 mRNA] (PMID 35504338)
- myricetin inhibits the reaction [Formaldehyde results in increased expression of HK2 mRNA] (PMID 36116563)
- myricetin inhibits the reaction [Formaldehyde results in increased expression of HK2 protein] (PMID 36116563)
- Acetylcysteine inhibits the reaction [Formaldehyde results in decreased expression of IFNG mRNA] (PMID 18849615)
- Formaldehyde results in increased expression of and results in increased secretion of IFNG protein (PMID 18082304)
- Formaldehyde results in increased expression of and results in increased secretion of IL10 protein (PMID 18082304)
- 2-(2-amino-3-methoxyphenyl)-4H-1-benzopyran-4-one inhibits the reaction [Formaldehyde results in increased expression of IL11 mRNA] (PMID 22138297)
- 2-(2-amino-3-methoxyphenyl)-4H-1-benzopyran-4-one inhibits the reaction [Formaldehyde results in increased secretion of IL11 protein] (PMID 22138297)
- bisindolylmaleimide I inhibits the reaction [Formaldehyde results in increased expression of IL11 mRNA] (PMID 22138297)
- Dactinomycin inhibits the reaction [Formaldehyde results in increased expression of IL11 mRNA] (PMID 22138297)
- Ro 31-8220 inhibits the reaction [Formaldehyde results in increased expression of IL11 mRNA] (PMID 22138297)
- SB 203580 inhibits the reaction [Formaldehyde results in increased expression of IL11 mRNA] (PMID 22138297)
- SB 203580 inhibits the reaction [Formaldehyde results in increased secretion of IL11 protein] (PMID 22138297)
- U 0126 inhibits the reaction [Formaldehyde results in increased expression of IL11 mRNA] (PMID 22138297)
- U 0126 inhibits the reaction [Formaldehyde results in increased secretion of IL11 protein] (PMID 22138297)
- Formaldehyde inhibits the reaction [lipopolysaccharide, E coli O55-B5 results in increased secretion of IL12B protein] (PMID 36416909)
- Formaldehyde results in increased expression of and results in increased secretion of IL1A protein (PMID 18082304)
- Formaldehyde results in increased expression of and results in increased secretion of IL1B protein (PMID 18082304)
- [Formaldehyde co-treated with Ionomycin co-treated with Tetradecanoylphorbol Acetate] results in decreased expression of IL2 mRNA (PMID 29594315)
- Formaldehyde results in increased expression of and results in increased secretion of IL2 protein (PMID 18082304)
- [Acrolein co-treated with Formaldehyde co-treated with Ozone] results in increased expression of IL6 protein (PMID 16860297)
- Formaldehyde inhibits the reaction [Lipopolysaccharides results in increased expression of IL6 protein] (PMID 21087659)
- Formaldehyde results in increased expression of and results in increased secretion of IL6 protein (PMID 18082304)
- Deferoxamine inhibits the reaction [myricetin inhibits the reaction [Formaldehyde results in increased expression of LDHA mRNA]] (PMID 36116563)
- Deferoxamine inhibits the reaction [myricetin inhibits the reaction [Formaldehyde results in increased expression of LDHA protein]] (PMID 36116563)
- myricetin inhibits the reaction [Formaldehyde results in increased expression of LDHA mRNA] (PMID 36116563)
- myricetin inhibits the reaction [Formaldehyde results in increased expression of LDHA protein] (PMID 36116563)
- LRP5 gene affects the susceptibility to Formaldehyde (PMID 27008852)
- M1AP gene affects the susceptibility to Formaldehyde (PMID 27008852)
- MAP2K5 gene affects the susceptibility to Formaldehyde (PMID 27008852)
- 2-(2-amino-3-methoxyphenyl)-4H-1-benzopyran-4-one inhibits the reaction [Formaldehyde results in increased phosphorylation of MAPK1 protein] (PMID 22138297)
